Automatic matches of the figure's words to Homo sapiens gene names (unchecked): CASP2, BIRC5, XIAP, CASP14, CASP10, BAX, CASP3, CASP1, CASP12, TP53, CASP5, BCL2L1, CASP6, CASP9, CASP4, CASP7, CASP8

Caption: Mechanism of action of Artonin E on MCF-7 breast cancer cells.Abbreviation: ROS, reactive oxygen species.
Paper: Artonin E induces p53-independent G1 cell cycle arrest and apoptosis through ROS-mediated mitochondrial pathway and livin suppression in MCF-7 cells. Imaobong Christopher Etti, et al. Drug Des Devel Ther. 2017;11:865-879. PMC5367776, Figure 9
Pathway figure: Mechanism of action of Artonin E on MCF-7 breast cancer cells.Abbreviation: ROS, reactive oxygen species
